monomethyl auristatin E
Bos taurus, Comparative Toxicogenomics Database, MeSH C495575

Effects on cell and tissue processes:
- monomethyl auristatin E results in decreased microtubule polymerization or depolymerization, in Cell-Free System (PMID 33852878)
